Graphical summary of some inflammatory and oxidative pathways related to obesity
Antioxidant and Anti-Inflammatory Potential of Polyphenols Contained in Mediterranean Diet in Obesity: Molecular Mechanisms. Abdelhafid Nani, et al. Molecules. 2021 Feb;26(4):985. PMC7918790, F1

Graphical summary of some inflammatory and oxidative pathways related to obesity. High glucose intake and FFA-dependent TLR4 activation lead to the activation of NOX, which can also be activated by PKC in adipocytes. NOX mediates intracellular ROS generation, mainly O2•−, both in preadipocytes and macrophages. Likewise, mitochondrial ROS exacerbate oxidative stress and inflammatory processes in obesity. JNK mediates ROS and oxidative stress-dependent activation of NF-κB and AP-1. These latters regulate gene expression of TNF-α, IL-6, MCP-1 and PAI-1. The NF‑κB pathway might be upregulated in hypoxic adipose tissue and in response to TNF-α. Furthermore, TNF-α inhibits AMPK pathways, resulting in increased COX-2 and PGE2 and decreased PPARγ. TNF-α and IL-6 secreted from WAT enhance CRP and low-density lipoprotein (LDL) release from the liver in response to hepatic oxidative stress. A crosstalk between adipocytes and resident macrophages reinforces oxidative stress through TNF-α–mediated ROS generation within WAT cells in an autocrine and paracrine manner.
